IRF1 (interferon regulatory factor 1)
Homo sapiens, HTRIdb

Content: experimentally verified transcription factor binding to human genes, grouped by technique and paper

Chromatin Immunoprecipitation, PMID 17036321 (1):
- CASP8 (caspase 8)

Dnase I Footprinting, PMID 21050451 (1):
- CEACAM1 (CEA cell adhesion molecule 1)

Electrophoretic Mobility Shift Assay, PMID 11087747 (1):
- HLA-G (major histocompatibility complex, class I, G)

Electrophoretic Mobility Shift Assay, PMID 11909852 (1):
STAT1

Electrophoretic Mobility Shift Assay, PMID 12020827 (1):
OGN

Electrophoretic Mobility Shift Assay, PMID 21190945 (1):
BLMH

Electrophoretic Mobility Shift Assay, PMID 9593745 (1):
- CYBB (cytochrome b-245 beta chain)
